EC 3.2.1.20, alpha-glucosidase (SABIO-RK enzyme)
Other names: alpha-D-glucoside glucohydrolase; maltase; glucoinvertase; glucosidosucrase; maltase-glucoamylase; alpha-glucopyranosidase; glucosidoinvertase; alpha-D-glucosidase; alpha-glucoside hydrolase; alpha-1,4-glucosidase
Class: Hydrolases > Glycosidases > Hydrolysing O-glycosyl compounds

Reactions measured:
- H2O + Maltose <-> 2 alpha-D-Glucose
- H2O + Sucrose <-> D-Glucose + D-Fructose
- H2O + Sucrose <-> alpha-D-Glucose + beta-D-Fructose
- H2O + Melibiose <-> D-Glucose + D-Galactose
- H2O + Isomaltose <-> 2 alpha-D-Glucose
- H2O + Starch <-> alpha-D-Glucose + Starch
- H2O + alpha,alpha-Trehalose <-> 2 D-Glucose
- H2O + Maltotriose <-> alpha-D-Glucose + Maltose
- H2O + alpha-Methyl-D-glucopyranoside <-> Methanol + alpha-D-Glucose
- H2O + p-Nitrophenyl-alpha-D-glucoside <-> alpha-D-Glucose + p-Nitrophenol
- H2O + Maltohexaose <-> beta-D-Glucose + Maltopentaose
- H2O + Maltopentaose <-> beta-D-Glucose + Maltotetraose
- H2O + Maltotetraose <-> beta-D-Glucose + Maltotriose
- H2O + Maltoheptaose <-> beta-D-Glucose + Maltohexaose
- H2O + Isomaltotriose <-> alpha-D-Glucose + Isomaltose
- H2O + Panose <-> alpha-D-Glucose + Maltose
- Maltose + 2 L-Ascorbate <-> 2 H2O + 2 2-O-alpha-D-Glucopyranosyl-L-ascorbic acid
- H2O + 2-O-alpha-D-Glucopyranosyl-L-ascorbic acid <-> alpha-D-Glucose + L-Ascorbate
- H2O + Nigerose <-> 2 D-Glucose
- H2O + Maltotetraose <-> alpha-D-Glucose + Maltotriose
- H2O + Turanose <-> alpha-D-Glucose + D-Fructose
- H2O + Palatinose <-> alpha-D-Glucose + D-Fructose
- H2O + Maltopentaose <-> alpha-D-Glucose + Maltotetraose
- H2O + 2-O-beta-D-Glucopyranosyl-beta-D-glucopyranose <-> 2 beta-D-Glucose
- H2O + Nigerose <-> 2 alpha-D-Glucose
- H2O + Kojibiose <-> 2 alpha-D-Glucose
- H2O + alpha,alpha-Trehalose <-> 2 alpha-D-Glucose
- H2O + Maltohexaose <-> alpha-D-Glucose + Maltopentaose
- H2O + Maltoheptaose <-> alpha-D-Glucose + Maltohexaose
- H2O + Phenyl alpha-D-glucoside <-> alpha-D-Glucose + Phenol
- H2O + Phenyl alpha-D-maltoside <-> Maltose + Phenol
- H2O + p-Nitrophenyl-alpha-D-galactoside <-> alpha-D-Galactose + p-Nitrophenol
- H2O + p-Nitrophenol alpha-D-glucopyranoside <-> alpha-D-Glucose + p-Nitrophenol
- H2O + Maltitol <-> alpha-D-Glucose + D-Sorbitol
- H2O + Trehalulose <-> alpha-D-Glucose + beta-D-Fructose
- H2O + Maltulose <-> alpha-D-Glucose + D-Fructose
- H2O + Leucrose <-> alpha-D-Glucose + D-Fructose